sedoheptulose-7-phosphate:D-glyceraldehyde-3-phosphate glyceronetransferase
KEGG reaction R08575

Equation:
Sedoheptulose 7-phosphate + D-Glyceraldehyde 3-phosphate <=> D-Erythrose 4-phosphate + D-Fructose 6-phosphate

Compounds:
* D-Fructose 6-phosphate (C00085, C6H13O9P)
* D-Glyceraldehyde 3-phosphate (C00118, C3H7O6P)
* D-Erythrose 4-phosphate (C00279, C4H9O7P)
* Sedoheptulose 7-phosphate (C05382, C7H15O10P)

Substrate-product pairs:
* D-Fructose 6-phosphate / D-Glyceraldehyde 3-phosphate (RC00439)
* D-Erythrose 4-phosphate / Sedoheptulose 7-phosphate (RC00604)

Pathways:
* Pentose phosphate pathway (map00030)
* Carbon fixation by Calvin cycle (map00710)
* Metabolic pathways (map01100)
* Biosynthesis of secondary metabolites (map01110)
* Microbial metabolism in diverse environments (map01120)
* Carbon metabolism (map01200)
* Biosynthesis of amino acids (map01230)

Modules:
* Pentose phosphate pathway (Pentose phosphate cycle) (M00004)
* Pentose phosphate pathway, non-oxidative phase, fructose-6P => ribose-5P (M00007)
* Reductive pentose phosphate cycle (Calvin cycle) (M00165)

Enzymes:
* transaldolase (EC 2.2.1.2)

Orthologs:
* transaldolase (TALDO1, talB, K00616): human TALDO1; budding yeast NQM1, TAL1; Arabidopsis AT1G12230, TRA2; E. coli talB, talA
* transaldolase / glucose-6-phosphate isomerase (tal-pgi, K13810)
